A drug

Properties:
  Formula: C17H29N2O2. Cl
  Exact mass: 328.1918
  Mol weight: 328.8774

Efficacy:
  Anesthetic (local)

Targets:
  SCN1A
  SCN2A
  SCN3A
  SCN4A
  SCN5A
  SCN8A
  SCN9A
  SCN10A
  SCN11A

Class:
  Neuropsychiatric agent
  DG02030  Anesthetics
  DG01675  Local anesthetic

Name of this drug: p-Butylaminobenzoyldiethylaminoethyl hydrochloride (USAN)
KEGG drug D01967
Also called: Diethylaminoethyl p-butylaminobenzoate hydrochloride (JAN); Calvital liquid (TN); T cain (TN)

Classification:
  Therapeutic category of drugs in Japan > 1  Agents affecting nervous system and sensory organs > 12  Agents affecting peripheral nervous system > 121  Local anesthetics > 1211  Aminobenzoate alkamine esters
  Risk category of Japanese OTC drugs > Third-class OTC drugs > Inorganic and organic chemicals > diethylaminoethyl p-butylaminobenzoate hydrochloride
  Drug groups > Neuropsychiatric agent > DG02030  Anesthetics > DG01675  Local anesthetic
  Target-based classification of drugs > Ion channels > Voltage-gated ion channels > Sodium channels > SCN1A
  Target-based classification of drugs > Ion channels > Voltage-gated ion channels > Sodium channels > SCN2A
  Target-based classification of drugs > Ion channels > Voltage-gated ion channels > Sodium channels > SCN3A
  Target-based classification of drugs > Ion channels > Voltage-gated ion channels > Sodium channels > SCN4A
  Target-based classification of drugs > Ion channels > Voltage-gated ion channels > Sodium channels > SCN5A
  Target-based classification of drugs > Ion channels > Voltage-gated ion channels > Sodium channels > SCN8A
  Target-based classification of drugs > Ion channels > Voltage-gated ion channels > Sodium channels > SCN9A
  Target-based classification of drugs > Ion channels > Voltage-gated ion channels > Sodium channels > SCN10A
  Target-based classification of drugs > Ion channels > Voltage-gated ion channels > Sodium channels > SCN11A

Comment:
  Component of Neoarsen black (TN), Neo-percamin S (TN), Neozalocaine (TN)
  See Calvital powder (TN)
  Therapeutic category: 1211
  Product: D01967<JP>
  Product (mixture): D04814<JP> D04856<JP>

Cross-references:
  CAS: 16488-48-5
  PubChem: 7849029
  LigandBox: D01967
  NIKKAJI: J327.447K
